A lipid-related gene of Caenorhabditis elegans (LIPID MAPS Proteome Database).

EC Number: 2.3.3.10
Catalytic Activity: Acetyl-CoA + H(2)O + acetoacetyl-CoA = (S)-3- hydroxy-3-methylglutaryl-CoA + CoA. {ECO:0000255 PROSITE- ProRule:PRU10116}.
Function: This enzyme condenses acetyl-CoA with acetoacetyl-CoA to form HMG-CoA, which is the substrate for HMG-CoA reductase. {ECO:0000250}.
Pathway: Metabolic intermediate biosynthesis; (R)-mevalonate biosynthesis; (R)-mevalonate from acetyl-CoA: step 2/3.
Similarity: Belongs to the HMG-CoA synthase family. {ECO:0000305}.
KEGG pathways: Terpenoid backbone biosynthesis
Reactome pathways: Activation of gene expression by SREBF (SREBP); Cholesterol biosynthesis; PPARA activates gene expression
GO function: hydroxymethylglutaryl-CoA synthase activity (IEA)
GO process: isoprenoid biosynthetic process (IEA); sterol biosynthetic process (IEA)
Domains: Hydroxymethylglutaryl-CoA synthase, eukaryotic; Hydroxymethylglutaryl-coenzyme A synthase C-terminal domain; Hydroxymethylglutaryl-coenzyme A synthase, N-terminal; Hydroxymethylglutaryl-coenzyme A synthase, active site; Thiolase-like; Thiolase-like, subgroup

The entry described above is hmgs-1, Protein HMGS-1 (Caenorhabditis elegans).